6-Hydroxymelatonin (cpd03354) in ModelSEED biochemistry

formula C13H16N2O3, charge 0, mass 248.0; SMILES COc1cc2c(CCNC(C)=O)c[nH]c2cc1O; InChIKey OMYMRCXOJJZYKE-UHFFFAOYSA-N

KEGG C05643; MetaCyc CPD-12014; BiGG 6hoxmelatn

Formed in:
- O2 + Melatonin + Reduced flavoprotein <=> H2O + 6-Hydroxymelatonin + Oxidized flavoprotein (rxn06427, EC 1.14.14.1)
- O2 + Melatonin + Reduced-Flavoproteins <=> H2O + H+ + 6-Hydroxymelatonin + Oxidized-Flavoproteins (rxn21357, EC 1.14.14.1)
- Adenosine 3-5-bisphosphate + H+ + 6-hydroxymelatonin sulfate ester => 3-phosphoadenylylsulfate + 6-Hydroxymelatonin (rxn21359, EC 2.8.2.1)
- O2 + Melatonin + Reduced flavin <=> H2O + H+ + 6-Hydroxymelatonin + Flavin (rxn42084)